Reaction: ATP + 2 H+ + H2O + Reduced ferredoxin + Acetylene <-> ADP + Phosphate + Oxidized ferredoxin + Ethylene (SABIO-RK)